Organism: Mus musculus
Source: PhosphoSitePlus regulatory sites

Modified sites with a known effect (2):
- K49 ubiquitylation: STIGVDFkIRTIELD | function: molecular association, regulation | protein binding: GDI1 (disrupted) | note: inhibit the post-ER tra?cking of TLRs | PMID 35343654
- K61 ubiquitylation: ELDGKTIkLQIWDTA | domain Ras | function: molecular association, regulation | protein binding: GDI1 (disrupted) | note: inhibit the post-ER tra?cking of TLRs | PMID 35343654

Protein: Rab1A (RAB1A, member RAS oncogene family)
Protein type: G protein; G protein, monomeric; G protein, monomeric, Rab
UniProt: P62821
